Prostaglandin H2
Cavia porcellus, Comparative Toxicogenomics Database, MeSH D044262

Interactions in context:
- Prostaglandin H2 binds to and results in increased activity of AHR protein (PMID 11673847)
